L-tryptophan biosynthesis in Histophilus somni (strain 2336) (Haemophilus somnus)

Class: Amino-acid biosynthesis

Sub-pathway: L-tryptophan from chorismate
Step 2 of 5: Anthranilate phosphoribosyltransferase, gene trpD (HSM_1313), UniProt B0UU36, EC 2.4.2.18
  N-(5-phospho-beta-D-ribosyl)anthranilate + diphosphate = 5-phospho-alpha-D-ribose 1-diphosphate + anthranilate [RHEA:11768]
  Cofactors: Mg(2+)
  Function: Catalyzes the transfer of the phosphoribosyl group of 5-phosphorylribose-1-pyrophosphate (PRPP) to anthranilate to yield N-(5'-phosphoribosyl)-anthranilate (PRA).
  Evidence for the pathway: by sequence model
Step 5 of 5: Tryptophan synthase alpha chain, gene trpA (HSM_1310), UniProt B0UU33, EC 4.2.1.20
  (1S,2R)-1-C-(indol-3-yl)glycerol 3-phosphate + L-serine = D-glyceraldehyde 3-phosphate + L-tryptophan + H2O [RHEA:10532]
  Evidence for the pathway: by sequence model
Step 5 of 5: Tryptophan synthase beta chain, gene trpB (HSM_1311), UniProt B0UU34, EC 4.2.1.20
  (1S,2R)-1-C-(indol-3-yl)glycerol 3-phosphate + L-serine = D-glyceraldehyde 3-phosphate + L-tryptophan + H2O [RHEA:10532]
  Cofactors: pyridoxal 5'-phosphate
  Function: The beta subunit is responsible for the synthesis of L-tryptophan from indole and L-serine.
  Evidence for the pathway: by sequence model
